Pathway figure: Calcium ions trigger the exposure of phosphatidylserine on the surface of necrotic cells
Paper: Calcium ions trigger the exposure of phosphatidylserine on the surface of necrotic cells. Yoshitaka Furuta, et al. PLoS Genet. 2021 Feb;17(2):e1009066. PMC7904182, F11

Caption: See Discussion for a more detailed explanation of the models. The cylinders embedded in the plasma membrane represent various types of ion channels. Blue arrows indicate the Ca2+-induced Ca2+ release from the ER. Burgundy arrows indicate the ER-dependent Ca2+ accumulation pathway. Yellow arrows indicate the ER-independent Ca2+ increase pathway. The establishment of the calcium pool in the ER requires the calcium chaperons calreticulin (CRT-1) and calnexin (CNX-1). The release of Ca2+ from the ER requires the ryanodine receptor, whose activity is inhibited by dantrolene, and the InsP3 receptor (InsP3R). SERCA is an ER-surface Ca2+ reuptake pump whose function is inhibited by thapsigargin. Dominant mutations of DEC/ENaC channel subunits allow a small amount of Ca2+ to enter neurons. This, in turn, triggers a “Ca2+-induced” Ca2+ release from the ER, results in a further increase of cytoplasmic Ca2+ concentration. The resulting surge in the level of the cytoplasmic Ca2+ activates multiple downstream targets to induce parallel necrosis events. Dominant mutations in Ca2+ channels DEG-3 or TRP-4 induce PS exposure independent of the ER Ca2+ pool, presumably due to the large amount of Ca2+ let in the cells by these constitutively open Ca2+ channels. ANOH-1 function is necessary for the efficient PS exposure triggered by both ER-dependent and ER-independent Ca2+ increase mechanisms and we propose ANOH-1 is a prime candidate for a Ca2+-target that facilitates PS exposure. In addition, question marks indicate that the increased cytoplasmic Ca2+ might also activate CED-7 or other unknown PS-externalization enzymes. Besides Ca2+, there might be other upstream signaling molecules that induce PS exposure.
